Genetic and Genomic Pathways of Melanoma Development, Invasion and Metastasis
Genetic and Genomic Pathways of Melanoma Development, Invasion and Metastasis. Jyoti Motwani, et al. Genes (Basel). 2021 Oct;12(10):1543. PMC8535311, F3

The TGFβ signalling pathway. Upon binding of the TGFβ ligand to the TGFβ type II receptor, the latter phosphorylates the TGFβ type I receptor which further phosphorylates SMAD2/SMAD3. Activated SMAD2/3 binds to SMAD4 and accumulates in the nucleus to regulate the transcription of target genes. SMAD7 acts as an inhibitor of TGFβ signalling. It recruits phosphatase PP1 or ubiquitin ligases Smurf1, Smurf2, to induce dephosphorylation or proteasomal degradation of receptor complexes.

Text mining of the figure suggests these Homo sapiens genes: SMAD7, SMURF2, SMURF1, SMAD4, TGFB2, SMAD2, SMAD3, TGFBI
